Text mining of the figure suggests these Homo sapiens genes: MS4A1, C3, C5, C8G, C8A, C8B, C9, SRC, C6, C7

Caption: Mechanisms of rituximab-mediated cell death. Rituximab coated B cells are killed by at least 4 different mechanisms. (A) Binding of rituximab to CD20 on B cell surface causes activation of the complement cascade, which generates the membrane attack complex (MAC) that can directly induce B-cell lysis by complement-mediated cytotoxicity (CDC). (B) Binding of rituximab allows interaction with NK cells via Fc receptors III (FcRIII), which leads to antibody-dependent cell-mediated cytotoxicity (ADCC). (C) The Fc portion of rituximab and the deposited complement fragments allow for recognition by both FcR and complement receptors on macrophages, which lead to phagocytosis and ADCC. (D) The crosslinking of several molecules of rituximab and CD20 in the lipid raft determine the interaction of these complexes with elements of a signaling pathway involving Src kinases that mediate direct apoptosis.
Paper: The clinical application of monoclonal antibodies in chronic lymphocytic leukemia. Samantha M. Jaglowski, et al. Blood. 2010 Nov 11;116(19):3705-3714. PMC2981531, F1
Pathway figure: Rituximab-mediated cell death
